PLEKHA1 (Homo sapiens): relations recorded in Comparative Toxicogenomics Database
This database curates links between chemicals and genes. Its gene-to-gene pairs are inferred by rule, often only because both genes are linked to the same chemical, so the cited papers may not show a direct effect.

PLEKHA1 has its expression controlled by INS [PMID 28628672]; NOG [PMID 27188386].
PLEKHA1 is affected by 2,3,7,8-tetrachlorodibenzodioxine [PMID 21570461, 22298810]; 3-isobutyl-1-methyl-7H-xanthine [PMID 28628672]; 4,4'-sulfonyldiphenol [PMID 28628672]; FR900359 [PMID 37730182]; T-2 toxin [PMID 31299295, 34581912]; Vitamin E [PMID 19244175]; aflatoxin B1 [PMID 27153756]; aristolochic acid A [PMID 33212167]; benzo[a]pyrene [PMID 27901495]; benzo[a]pyrene diol epoxide I [PMID 26238291]; bisphenol A [PMID 28628672, 33670352]; cadmium dichloride [PMID 26472689]; caffeine [PMID 35688186]; cisplatin [PMID 27392435]; copper(II) sulfate [PMID 19549813]; crocidolite asbestos [PMID 29279043, 29523930]; dexamethasone [PMID 28628672]; dorsomorphin [PMID 27188386]; hydrogen peroxide [PMID 18951874]; indometacin [PMID 28628672]; menadione [PMID 20044591]; nickel sulfate [PMID 22714537]; paracetamol [PMID 21420995]; sodium arsenite [PMID 28589171]; testosterone enanthate [PMID 17440010].
PLEKHA1 is affected by theophylline [PMID 18951874]; trichostatin A [PMID 26272509, 27188386]; valproic acid [PMID 19101580, 23179753, 25979313, 26272509, 27188386, 29154799].